Organism: Helicobacter pylori (strain P12)

Member: D-alanine--D-alanine ligase, gene ddl (HPP12_0747), UniProt B6JLX1, EC 6.3.2.4
  2 D-alanine + ATP = D-alanyl-D-alanine + ADP + phosphate + H(+) [RHEA:11224]
  Cofactors: Mg(2+), Mn(2+)
  Location: Cytoplasm
  Function: Cell wall formation.
  Evidence for the pathway: by sequence model
Member: Phospho-N-acetylmuramoyl-pentapeptide-transferase, gene mraY (HPP12_0501), UniProt B6JL77, EC 2.7.8.13
  UDP-N-acetyl-alpha-D-muramoyl-L-alanyl-gamma-D-glutamyl-meso-2,6-diaminopimeloyl-D-alanyl-D-alanine + di-trans,octa-cis-undecaprenyl phosphate = di-trans,octa-cis-undecaprenyl diphospho-N-acetyl-alpha-D-muramoyl-L-alanyl-D-glutamyl-meso-2,6-diaminopimeloyl-D-alanyl-D-alanine + UMP [RHEA:28386]
  Cofactors: Mg(2+)
  Location: Cell inner membrane; Multi-pass membrane protein
  Function: Catalyzes the initial step of the lipid cycle reactions in the biosynthesis of the cell wall peptidoglycan: transfers peptidoglycan precursor phospho-MurNAc-pentapeptide from UDP-MurNAc-pentapeptide onto the lipid carrier undecaprenyl phosphate, yielding undecaprenyl-pyrophosphoryl-MurNAc-pentapeptide, known as lipid I.
  Evidence for the pathway: by sequence model
Member: UDP-N-acetylglucosamine 1-carboxyvinyltransferase, gene murA (HPP12_0661), UniProt B6JLN6, EC 2.5.1.7
  phosphoenolpyruvate + UDP-N-acetyl-alpha-D-glucosamine = UDP-N-acetyl-3-O-(1-carboxyvinyl)-alpha-D-glucosamine + phosphate [RHEA:18681]
  Location: Cytoplasm
  Evidence for the pathway: by sequence model
Member: UDP-N-acetylmuramate--L-alanine ligase, gene murC (HPP12_0636), UniProt B6JLL1, EC 6.3.2.8
  UDP-N-acetyl-alpha-D-muramate + L-alanine + ATP = UDP-N-acetyl-alpha-D-muramoyl-L-alanine + ADP + phosphate + H(+) [RHEA:23372]
  Location: Cytoplasm
  Function: Cell wall formation.
  Evidence for the pathway: by sequence model
Member: UDP-N-acetylglucosamine--N-acetylmuramyl-(pentapeptide) pyrophosphoryl-undecaprenol N-acetylglucosamine transferase, gene murG (HPP12_1121), UniProt B6JMZ5, EC 2.4.1.227
  di-trans,octa-cis-undecaprenyl diphospho-N-acetyl-alpha-D-muramoyl-L-alanyl-D-glutamyl-meso-2,6-diaminopimeloyl-D-alanyl-D-alanine + UDP-N-acetyl-alpha-D-glucosamine = di-trans,octa-cis-undecaprenyl diphospho-[N-acetyl-alpha-D-glucosaminyl-(1->4)]-N-acetyl-alpha-D-muramoyl-L-alanyl-D-glutamyl-meso-2,6-diaminopimeloyl-D-alanyl-D-alanine + UDP + H(+) [RHEA:31227]
  Location: Cell inner membrane; Peripheral membrane protein; Cytoplasmic side
  Evidence for the pathway: by sequence model
Member: Glutamate racemase, gene murI (HPP12_0556), UniProt B6JLD2, EC 5.1.1.3
  L-glutamate = D-glutamate [RHEA:12813]
  Evidence for the pathway: by sequence model

Pathway: peptidoglycan biosynthesis (cell wall biogenesis) in Helicobacter pylori (strain P12).
